TRNA modification in Escherichia coli (strain SMS-3-5 / SECEC)

Class: tRNA modification

Member: tRNA-cytidine(32) 2-sulfurtransferase, gene ttcA (EcSMS35_1778), UniProt B1LG84, EC 2.8.1.-
  cytidine(32) in tRNA + S-sulfanyl-L-cysteinyl-[cysteine desulfurase] + AH2 + ATP => 2-thiocytidine(32) in tRNA + L-cysteinyl-[cysteine desulfurase] + A + AMP + diphosphate + H(+) [RHEA:57048]
  Cofactors: Mg(2+), [4Fe-4S] cluster
  Location: Cytoplasm
  Evidence for the pathway: by sequence model
Member: Sulfur carrier protein TusA, gene tusA (EcSMS35_3754), UniProt B1LID3
  Location: Cytoplasm
  Function: Sulfur carrier protein involved in sulfur trafficking in the cell. Part of a sulfur-relay system required for 2-thiolation during synthesis of 2-thiouridine of the modified wobble base 5-methylaminomethyl-2-thiouridine (mnm(5)s(2)U) in tRNA. Interacts with IscS and stimulates its cysteine desulfurase activity. Accepts an activated sulfur from IscS, which is then transferred to TusD, and thus determines the direction of sulfur flow from IscS to 2-thiouridine formation. Also appears to be involved in sulfur transfer for the biosynthesis of molybdopterin.
  Evidence for the pathway: by sequence model
